Crhr1 (MGI:MGI:88498)
Organism: Mus musculus
Type: Gene Ontology causal activity model

Annotated activities:
- Crhr1 has corticotropin-releasing hormone receptor activity [mutant phenotype: PMID 11988580]
- Crhr1 acts causally upstream of or within exploration behavior [mutant phenotype: PMID 29609111]
- Crhr1 acts causally upstream of or within behavioral response to ethanol [mutant phenotype: PMID 11988580]
- Crhr1 acts causally upstream of or within general adaptation syndrome, behavioral process [mutant phenotype: PMID 11988580]